epothilone biosynthetic gene cluster from Sorangium cellulosum So0157-2 (MIBiG BGC0000989)

Organism: Sorangium cellulosum So0157-2 (NCBI taxon 1254432)
Biosynthetic class: NRPS, Type I; PKS
Locus: EU414841.1
Annotation: completeness unknown, quality questionable.

Compounds
- epothilone: C27H41NO6S, 507.2655 Da; SMILES C[C@H]1CCC[C@@]2([C@@H](O2)C[C@H](OC(=O)C[C@@H](C(C(=O)[C@@H]([C@H]1O)C)(C)C)O)/C(=C/C3=CSC(=N3)C)/C)C; database ids pubchem:448013

Genes, in cluster order
- epoA (ACB46192.1): polyketide synthase. predicted role: biosynthetic; domain order PKS_KS(Hybrid-KS) - PKS_AT - PKS_ER - PKS_PP
- epoP (ACB46193.1): nonribosomal peptide synthetase. predicted role: biosynthetic; domain order Heterocyclization - AMP-binding - PCP
- epoB (ACB46194.1): polyketide synthase. predicted role: biosynthetic; domain order PKS_KS(Hybrid-KS) - PKS_AT - PKS_DH - PKS_KR - PKS_PP
- epoC (ACB46195.1): polyketide synthase. predicted role: biosynthetic; domain order PKS_KS(Hybrid-KS) - PKS_AT - PKS_KR - PKS_PP - PKS_KS(Hybrid-KS) - PKS_AT - PKS_KR - ACP - PKS_KS(Hybrid-KS) - PKS_AT - PKS_DH - PKS_ER - PKS_KR - PKS_PP - PKS_KS(Modular-KS) - PKS_AT - PKS_DH - PKS_ER - PKS_KR - PKS_PP
- epoD (ACB46196.1): polyketide synthase. predicted role: biosynthetic; domain order PKS_KS(Hybrid-KS) - PKS_AT - PKS_KR - ACP - PKS_KS(Hybrid-KS) - PKS_AT - PKS_DH - cMT - PKS_KR - PKS_PP
- epoE (ACB46197.1): polyketide synthase. predicted role: biosynthetic; domain order PKS_KS(Hybrid-KS) - PKS_AT - PKS_DH - PKS_ER - PKS_KR - PKS_PP - Thioesterase
- epoF (ACB46198.1): cytochrome P450. predicted role: biosynthetic, additional; domains p450

References: PMID 23549746